Themis2 (MGI:MGI:2446213)
Organism: Mus musculus
Type: Gene Ontology causal activity model

Annotated activities:
- Themis2 acts causally upstream of or within T cell receptor signaling pathway (occurs in CD4-positive helper T cell) [mutant phenotype: PMID 22732588]
- Themis2 acts causally upstream of or within T cell receptor signaling pathway (occurs in CD8-positive, alpha-beta T cell) [mutant phenotype: PMID 22732588]
- Themis2 has protein binding; input Lat; occurs in B cell [physical interaction: PMID 22732588]
- Themis2 has protein binding; input Vav1; occurs in thymocyte [physical interaction: PMID 22732588]
- Themis2 has protein binding; input Sos1; occurs in thymocyte [physical interaction: PMID 22732588]
- Themis2 has protein binding; input Grb2; occurs in B cell [physical interaction: PMID 22732588]
- Themis2 has protein binding; input Sos1; occurs in B cell [physical interaction: PMID 22732588]
- Themis2 has protein binding; input Lat; occurs in thymocyte [physical interaction: PMID 22732588]
- Themis2 has protein binding; input Vav1; occurs in B cell [physical interaction: PMID 22732588]
- Themis2 has protein binding; input Grb2; occurs in thymocyte [physical interaction: PMID 22732588]
Other statements:
- Themis2 (located in cytoplasm) [direct assay: PMID 22732588]
- Themis2 (located in nucleus) [direct assay: PMID 22732588]